OptFlux repository model iBif452: Psicoselysine
Organism: an organism that the file does not name
1 reaction and 2 genes.

- H+ [extraorganism] + psicoselysine_C12H25N2O7 [extraorganism] → H+ [cytosol] + psicoselysine_C12H25N2O7 [cytosol]. psicoselysine transport via proton symport (periplasm), encoded by BIFADO_00542 and BIFADO_00784.